rose anthocyanin biosynthesis II (via cyanidin 3-O-beta-D-glucoside) (MetaCyc pathway; reactions matched in BKMS-react)

1. UDPglucose + cyanidin = UDP + cyanidin 3-O-glucoside
   enzyme: anthocyanidin 3-O-glucosyltransferase (EC 2.4.1.115); cyanidin 3-O-galactosyltransferase (EC 2.4.1.294); flavonol 3-O-glucosyltransferase (EC 2.4.1.91) [Arabidopsis thaliana UGT71B1, UGT71C1, UGT71C4, UGT71D1, UGT73B3, UGT73B4, UGT73B5, UGT78D2, UGT76E12, UGT89B1]
   note: anthocyanidin 3-O-glucosyltransferase; natural substrates
   ids: KEGG R06535; MetaCyc RXN1F-775; BRENDA BS321992
2. UDP-glucose + cyanidin-3-O-glucoside = UDP + cyanidin-3,5-diglucoside
   enzyme: cyanidin 3-O-rutinoside 5-O-glucosyltransferase (EC 2.4.1.116); anthocyanidin 3-O-glucoside 5-O-glucosyltransferase (EC 2.4.1.298)
   note: natural substrates
   ids: KEGG R06546; MetaCyc RXN-8169; SABIO-RK 14342; BRENDA BS374820
Gene names in square brackets are Swiss-Prot proteins with that EC number.